LINC02947 (Homo sapiens): relations recorded in Comparative Toxicogenomics Database

LINC02947 is affected by perfluorooctanoic acid [PMID 36326898].